A pathway in Homo sapiens.

How the pathway is wired:
- [Embryonic development] leads to [Puberty]
- [Puberty] leads to [Pregnancy and lactation]
- [Pregnancy and lactation] leads to [Involution]
- AP1 leads to FOSL1 (dashed line; PMID 16678816)
- AP1 leads to MYC (dashed line; PMID 16678816)
- AP1 leads to CCND1 (dashed line; PMID 16678816)
- AP1 leads to VIM (dashed line; PMID 16678816)
- AP1 leads to FN1 (dashed line; PMID 16678816)
- AP1 leads to TIMP1 (dashed line; PMID 16678816)
- EGF leads to ERBB2 (PMID 11146549)
- ERBB2 leads to [Estrogen signaling pathway] (PMID 11146549)
- ESR1 leads to PGR (PMID 23404106)
- ESR1 leads to STAT5A (PMID 23404106)
- ESR1 leads to AREG (PMID 23404106)
- NRIP1 leads to PGR (PMID 23404106)
- NRIP1 leads to STAT5A (PMID 23404106)
- NRIP1 leads to AREG (PMID 23404106)

Members (13): PGR, EGF, ESR1, STAT5A, ERBB2, FOSL1, AREG, FN1, VIM, NRIP1, MYC, TIMP1, CCND1

This is the pathway: Mammary gland development: puberty - stage 2 of 4
Homo sapiens pathway, WikiPathways WP2814
Classified as: regulatory pathway; milk secreting cell

The primary mammary gland persists until puberty, when it grows and becomes branched. This results in the formation of secondary mammary gland. 
ESR1 and NRIP1 co-regulate PGR, STAT5A and AREG, which control proliferation and differentiation during mammary gland development. NRIP1 is also required for ductal elongation, in both epithelial and in stromal compartments 1. Estrogen may also execute its growth effect through EGF. Especially, ERBB2, an EGF receptor, may activate or inhibit the growth according to the stage of development. In puberty, ERBB2 impairs mammary epithelial cell proliferation 2.
AP1 regulates postnatal mammary gland development, mainly in puberty. Some AP1-dependent genes are shown in the figure 3. FOSL1 is a FOS family member. FOS family members dimerize with JUN family members to form AP1 complex. MYC and CCND1 are associated with cell proliferation. VIM is a component of intermediate filaments and FN1 is related to cell adhesion and migration. TIMP1 is a protease inhibitor.

Linked pathways: Estrogen signaling pathway; Puberty; Involution; Pregnancy and lactation; Embryonic development
Diagram labels: Mammary gland development pathway
References:
- Mukherjee S et al. (2000) Ductal growth is impeded in mammary glands of C-neu transgenic mice. Oncogene. PMID 11146549
- Shen Q et al. (2006) The AP-1 transcription factor regulates postnatal mammary gland development. Dev Biol. PMID 16678816
- Nautiyal J et al. (2013) The transcriptional co-factor RIP140 regulates mammary gland development by promoting the generation of key mitogenic signals. Development. PMID 23404106